Organism: Homo sapiens
Source: DisGeNet, disease

Members (76):
- ABCA3, ADIPOQ, AGT, AREG, ATP11A, BMP7, CALCA, CAT, CCL11, CCL2, CCL3, CCL4, CCL5, CCN2, CCR2, CCR3, CEBPA, CEBPB, CFD, CMA1, COL3A1, CSF2, CSF3, CXCL2, CXCL8, CYSLTR2, DPP9, DSP, EDN1, EGF, ELN, FAM13A, FGF1, FGF2, FGF7, FN1, GREM1, HGF, HMGB1, HMOX1, IGF1, IL12B, IL13, IL1B, IL1RN, IL4, IL5, IL6, LAMB1, MECP2
- MMP2, MMP9, MUC5B, NFE2L2, PARN, PARP1, PDGFA, PDGFB, PTX3, RTEL1, SERPINA1, SFTPA1, SFTPA2, SFTPC, SKIL, SMAD7, SOD1, SOD3, SPP1, STAT6, STN1, TERT, TGFA, TGFB1, TIMP1, TNF

Category: Hamman-Rich syndrome